RHEA:79623: akuammiline synthase

Enzyme classification: EC 2.3.1.322, akuammiline synthase
Equation: rhazimol + acetyl-CoA = akuammiline + CoA + H(+)
Participants:
- rhazimol [rhazimol(1+)]: CHEBI:230474; formula C21H25N2O3, charge 1; SMILES C/C=C1/C[NH+]2CC[C@]34C(=Nc5ccccc53)[C@@H]2C[C@@H]1[C@@]4(CO)C(=O)OC
- acetyl-CoA [acetyl-CoA(4−)]: CHEBI:57288; formula C23H34N7O17P3S, charge -4; SMILES CC(=O)SCCNC(=O)CCNC(=O)[C@H](O)C(C)(C)COP(=O)([O-])OP(=O)([O-])OC[C@H]1O[C@@H](n2cnc3c(N)ncnc32)[C@H](O)[C@@H]1OP(=O)([O-])[O-]
- akuammiline: CHEBI:141879; formula C23H26N2O4, charge 0; SMILES C/C=C1/CN2CC[C@]34C(=Nc5ccccc53)[C@@H]2C[C@@H]1C4(COC(C)=O)C(=O)OC
- CoA [coenzyme A(4−)]: CHEBI:57287; formula C21H32N7O16P3S, charge -4; SMILES CC(C)(COP(=O)([O-])OP(=O)([O-])OC[C@H]1O[C@@H](n2cnc3c(N)ncnc32)[C@H](O)[C@@H]1OP(=O)([O-])[O-])[C@@H](O)C(=O)NCCC(=O)NCCS
- H(+) [hydron]: CHEBI:15378; formula H, charge 1; SMILES [H+]
Reaction SMILES (left to right): [H][C@@]12C[C@@]3([H])/C(=C\C)C[NH+]1CC[C@]1(C4=CC=CC=C4/N=C/21)[C@]3(CO)C(=O)OC.CC(=O)SCCNC(=O)CCNC(=O)[C@H](O)C(C)(C)COP(=O)([O-])OP(=O)([O-])OC[C@H]1O[C@@H](N2C=NC3=C2N=CN=C3N)[C@H](O)[C@@H]1OP(=O)([O-])[O-]>>[H][C@@]12C[C@@]3([H])/C(=C\C)CN1CC[C@]1(C4=CC=CC=C4/N=C/21)C3(COC(C)=O)C(=O)OC.CC(C)(COP(=O)([O-])OP(=O)([O-])OC[C@H]1O[C@@H](N2C=NC3=C2N=CN=C3N)[C@H](O)[C@@H]1OP(=O)([O-])[O-])[C@@H](O)C(=O)NCCC(=O)NCCS.[H+]
Status: approved, chemically balanced.

Enzymes curated in Swiss-Prot (2 proteins, 1 organisms):
- Alstonia scholaris (Dogbane) (Echites scholaris): AKS2, Akuammiline synthase 2 (A0A9E7LUL3; physiological direction left-to-right; experimental; PMID:36349266); AKS1, Akuammiline synthase 1 (A0A9E7S5E3; physiological direction left-to-right; experimental; PMID:36349266)

Literature: PMID:36349266
